Editorial: Intracellular Mechanisms of Alpha-Synuclein Processing
Editorial: Intracellular Mechanisms of α-Synuclein Processing. Friederike Zunke, et al. Front Cell Dev Biol. 2021;9:752378. PMC8476858, F1

Overview of intra- and extracellular routes of aSyn aggregation and pathology pathways as highlighted within this Research Topic: (1) Intracellular aSyn aggregation can be triggered by overexpression, post translational modifications (PTMs), or mutations within aSyn (e.g., A53T, A30P). (2–5) Pathological aSyn conformers comprising oligomers and fibrils block the autophagic/lysosomal pathway by interfering with BAG5 and the autophagic adaptor protein p62 (2), the lysosomal enzymes β-glucocerebrosidase (GBA1; 3) and cathepsin D (CTSD; 4), all critical for aSyn degradation. Dysfunction of GBA1 causes glycosphingolipids (glucosylceramide, GluCer) to increase (5). These lipids further drive aSyn aggregation. Pathological aSyn conformers also affect mitochondrial function, the lysosomal-mitochondrial crosstalk (6), vesicle recycling, and endocytosis (7), as well as formation and function of the actin cytoskeleton (8). Moreover, aSyn accumulation induces microRNAs involved in cell cycle activation (9). (10) Effects of aSyn-mediated pathologies were analyzed and summarized within different models (human, murine, C. elegans), exhibiting important roles of aSyn within the hippocampus. Additionally, aSyn is capable of escaping neurons causing cell-to-cell propagation and hence spreading of disease, which causes pathological effects on peripheral immune cells (11) and the gastro intestinal tract (GIT). The gut-brain-axis contributes to the spread of pathological aSyn conformers and disease pathology (12, 13). This illustration contains images from Servier Medical Art (smart.servier.com).

Text mining of the figure suggests these Homo sapiens genes: CTSD, GBA1, BAG5, PTMS
Text mining of the figure suggests these Mus musculus genes: Ctsd, Gba1, Bag5, Ptms
